Apoe, apolipoprotein E (Rattus norvegicus)

Lipid-related gene in the LIPID MAPS Proteome Database (LMP012553). Gene ID 25728. UniProt P02650.

Synonyms: APOEA;
Map Location: 1q21
Summary: plays a role in plasma lipoprotein transport [RGD, Feb 2006]
Function: Mediates the binding, internalization, and catabolism of lipoprotein particles. It can serve as a ligand for the LDL (apo B/E) receptor and for the specific apo-E receptor (chylomicron remnant) of hepatic tissues.
Ptm: Phosphorylation sites are present in the extracellular medium
Similarity: Belongs to the apolipoprotein A1/A4/E family
Subcellular Location: Secreted.
Tissue Specificity: Secreted in plasma.
KEGG pathways: Alzheimer's disease
Reactome pathways: Binding and Uptake of Ligands by Scavenger Receptors; Chylomicron-mediated lipid transport; Disease; Diseases associated with visual transduction; HDL-mediated lipid transport; Lipid digestion, mobilization, and transport; Lipoprotein metabolism; Metabolism; Metabolism of lipids and lipoproteins; Retinoid metabolism and transport; Scavenging by Class A Receptors; Signal Transduction; Visual phototransduction
GO function: antioxidant activity (IEA); beta-amyloid binding (ISS); cholesterol transporter activity (IEA); heparin binding (IEA); hydroxyapatite binding (IDA); lipid transporter activity (IDA); lipoprotein particle binding (IEA); metal chelating activity (IEA); phospholipid binding (IDA); receptor binding (IPI)
GO process: aging (IDA); alpha-amino-3-hydroxy-5-methyl-4-isoxazole propionate selective glutamate receptor clustering (IEA); artery morphogenesis (IEA); cellular calcium ion homeostasis (IEA); cellular response to cholesterol (IEP); cellular response to growth factor stimulus (IEP); cellular response to interleukin-1 (IEP); cGMP-mediated signaling (IEA); cholesterol catabolic process (IEA); cholesterol efflux (IEA); cholesterol homeostasis (IEA); chylomicron remnant clearance (IEA); fatty acid homeostasis (IEA); G-protein coupled receptor signaling pathway (IEA); high-density lipoprotein particle assembly (IEA); high-density lipoprotein particle clearance (IEA); high-density lipoprotein particle remodeling (IEA); lipid transport (IDA); lipoprotein biosynthetic process (IEA); lipoprotein catabolic process (IEA); lipoprotein metabolic process (IDA); long-chain fatty acid transport (IEA); low-density lipoprotein particle remodeling (IEA); maintenance of location in cell (IEA); negative regulation of beta-amyloid formation (IEA); negative regulation of blood vessel endothelial cell migration (IEA); negative regulation of cholesterol biosynthetic process (IEA); negative regulation of cholesterol efflux (IEA); negative regulation of dendritic spine development (IEA); negative regulation of dendritic spine maintenance (IEA); negative regulation of endothelial cell proliferation (IEA); negative regulation of inflammatory response (IEA); negative regulation of lipid transport across blood brain barrier (IEA); negative regulation of MAP kinase activity (IEA); negative regulation of neuron apoptotic process (IDA); negative regulation of phospholipid efflux (IEA); negative regulation of platelet activation (IEA); negative regulation of postsynaptic membrane organization (IEA); negative regulation of presynaptic membrane organization (IEA); neuron projection regeneration (TAS); nitric oxide mediated signal transduction (IEA); N-methyl-D-aspartate receptor clustering (IEA); oligodendrocyte differentiation (IEP); peripheral nervous system axon regeneration (IEP); phospholipid efflux (IEA); positive regulation of axon extension (IDA); positive regulation of beta-amyloid formation (IEA); positive regulation of cGMP biosynthetic process (IEA); positive regulation of cholesterol efflux (IEA); positive regulation of dendritic spine development (IEA); positive regulation of dendritic spine maintenance (IEA); positive regulation of lipid biosynthetic process (IEA); positive regulation of lipid transport across blood brain barrier (IEA); positive regulation of low-density lipoprotein particle receptor catabolic process (IEA); positive regulation of membrane protein ectodomain proteolysis (IEA); positive regulation of neurofibrillary tangle assembly (IEA); positive regulation of neuron death (IEA); positive regulation of nitric-oxide synthase activity (IEA); positive regulation of phospholipid efflux (IEA); positive regulation of postsynaptic membrane organization (IEA); positive regulation of presynaptic membrane organization (IEA); protein import (IEA); receptor-mediated endocytosis (IEA); regulation of beta-amyloid clearance (IEA); regulation of Cdc42 protein signal transduction (IEA); regulation of tau-protein kinase activity (IEA); response to dietary excess (IEA); response to ethanol (IEP); response to insulin (IEP); response to oxidative stress (IEA); response to retinoic acid (IEP); reverse cholesterol transport (IEA); triglyceride metabolic process (IEA); vasodilation (IEA); very-low-density lipoprotein particle clearance (IEA)
GO component: blood microparticle (IEA); cell surface (IDA); chylomicron (IEA); cytoplasm (IDA); dendrite (IDA); discoidal high-density lipoprotein particle (IDA); endoplasmic reticulum (IDA); endosome (IDA); extracellular space (IDA); extracellular vesicular exosome (IEA); extrinsic component of external side of plasma membrane (IDA); Golgi apparatus (IDA); intermediate-density lipoprotein particle (IEA); late endosome (IDA); lysosome (IDA); neuronal cell body (IDA); nuclear envelope (IDA); plasma membrane (IDA); very-low-density lipoprotein particle (IEA)
Domains: Apolipoprotein A/E